OptFlux repository model iLB1027: Sulfolipid metabolism
Organism: an organism that the file does not name
5 reactions and 2 genes.
The model file names no subsystems; reactions are grouped by the subsystem or pathway that their identifiers have in BiGG, VMH, KEGG or MetaCyc, so a group may be only a fragment of its pathway.

- 1,2-Diacyl-sn-glycerol(20:5(5Z,8Z,11Z,14Z,17Z)/16:0) + UDP-6-sulfoquinovose => H+ + UDP + Sulfoquinovosyl diacylglycerol(20:5(5Z,8Z,11Z,14Z,17Z)/16:0) in the chloroplast. Sulfoquinovosyldiacylglycerol synthase(20:5(5Z,8Z,11Z,14Z,17Z)/16:0), encoded by G_305354.
- 1,2-Diacyl-sn-glycerol(14:0/16:1(9Z)) + UDP-6-sulfoquinovose => Sulfoquinovosyl diacylglycerol(14:0/16:1(9Z)) + H+ + UDP in the chloroplast. Sulfoquinovosyldiacylglycerol synthase(14:0/16:1(9Z)), encoded by G_305354.
- 1,2-Diacyl-sn-glycerol (16:1(9Z)/24:0) + UDP-6-sulfoquinovose => H+ + UDP + Sulfoquinovosyl diacylglycerol(16:1(9Z)/24:0) in the cytoplasm. Sulfoquinovosyldiacylglycerol synthase(16:1(9Z)/24:0), encoded by G_310885.
- 1,2-Diacyl-sn-glycerol(14:0/16:0) + UDP-6-sulfoquinovose => H+ + UDP + Sulfoquinovosyl diacylglycerol(14:0/16:0) in the chloroplast. Sulfoquinovosyldiacylglycerol synthase(14:0/16:0), encoded by G_305354.
- 1,2-Diacyl-sn-glycerol(16:1(9Z)/16:0) + UDP-6-sulfoquinovose => Sulfoquinovosyl diacylglycerol(16:1(9Z)/16:0) + H+ + UDP in the chloroplast. Sulfoquinovosyldiacylglycerol synthase(16:1(9Z)/16:0), encoded by G_305354.

Genes: G_305354, G_310885